Nogales2020 - Genome-scale metabolic network of Pseudomonas putida (iJN1462) (BioModels BIOMD0000001093): Reactions with no subsystem (part 1 of 7)
Organism: Pseudomonas putida
1055 reactions and 483 genes.

1. 3 Hydroxyacyl ACPCoA Transacylase
   (R)-3-Hydroxydecanoyl-[acyl-carrier protein] + CoA <=> Acyl carrier protein + (R)-Hydroxydecanoyl-CoA  (cytosol)
   Genes: PP_1408

2. 3 Hydroxyacyl ACPCoA Transacylase
   (R)-3-Hydroxydodecanoyl-[acyl-carrier protein] + CoA <=> Acyl carrier protein + (R)-3-Hydroxydodecanoyl-CoA  (cytosol)
   Genes: PP_1408

3. 3 Hydroxyacyl ACPCoA Transacylase
   (R)-3-hydroxy-cis-dodec-5-enoyl-[acyl-carrier protein] + CoA <=> Acyl carrier protein + (R)-Hydroxydodecanoyl-5-en-CoA  (cytosol)
   Genes: PP_1408

4. 3 Hydroxyacyl ACPCoA Transacylase
   (R)-3-Hydroxytetradecanoyl-[acyl-carrier protein] + CoA <=> Acyl carrier protein + (R)-3-hydroxytetradecanoyl-coa  (cytosol)
   Genes: PP_1408

5. 3 Hydroxyacyl ACPCoA Transacylase
   (R)-3-hydroxy-cis-myristol-7-eoyl-[acyl-carrier protein] + CoA <=> Acyl carrier protein + (R)-3-hydroxy-cis-myristol-7-eoyl-CoA  (cytosol)
   Genes: PP_1408

6. 3 Hydroxyacyl ACPCoA Transacylase
   (R)-3-Hydroxyhexanoyl-[acyl-carrier protein] + CoA <=> Acyl carrier protein + (R)-Hydroxyhexanoyl-CoA  (cytosol)
   Genes: PP_1408

7. 3 Hydroxyacyl ACPCoA Transacylase
   (R)-3-Hydroxyoctanoyl-[acyl-carrier protein] + CoA <=> Acyl carrier protein + (R)-Hydroxyoctanoyl-CoA  (cytosol)
   Genes: PP_1408

8. UDP N acetylglucosamine acyltransferase  hydroxydecanoyl
   (R)-3-Hydroxydecanoyl-[acyl-carrier protein] + UDP-N-acetyl-D-glucosamine <=> Acyl carrier protein + UDP 3 O 3 hydroxydecanoyl N acetylglucosamine  (cytosol)
   Genes: acpP [PP_1915] and lpxA [PP_1603]

9. UDP 3 O acetylglucosamine deacetylase  hydroxydecanoil
   H2O + UDP 3 O 3 hydroxydecanoyl N acetylglucosamine => Acetate + UDP 3 O 3 hydroxydecanoyl D glucosamine  (cytosol)
   Genes: lpxC [PP_1343]

10. UDP 3 O  3 hydroxymyristoyl glucosamine acyltransferase
   (R)-3-Hydroxydodecanoyl-[acyl-carrier protein] + UDP 3 O 3 hydroxydecanoyl D glucosamine => Acyl carrier protein + H+ + UDP 2 3 3 hydroxydode decanoyl glucosamine  (cytosol)
   Genes: lpxD [PP_1601]

11. Lipid A disaccaride synthase
   2 3 3 hydroxydode decanoyl beta D glucosaminyl 1 phosphate + UDP 2 3 3 hydroxydode decanoyl glucosamine => H+ + Lipid A Disaccharide dode and decanoyl + UDP  (cytosol)
   Genes: lpxB [PP_1604]

12. Tetraacyldisaccharide 4 kinase
   ATP + Lipid A Disaccharide dode and decanoyl => ADP + H+ + Lipid IV A pseudomonas 2 3 2 3 Bis beta hydroxydeca dodecayl D glucosaminyl 1 6 beta D glucosamine 1 4 bisphosphate  (cytosol)
   Genes: lpxK [PP_1900]

13. Endotoxin Synthesis  lauroyl transferase kdo independent
   Dodecanoyl-ACP (n-C12:0ACP) + Lipid IV A pseudomonas 2 3 2 3 Bis beta hydroxydeca dodecayl D glucosaminyl 1 6 beta D glucosamine 1 4 bisphosphate => Acyl carrier protein + Lipid IV A with laurate  (cytosol)
   Genes: PP_0063 or htrB [PP_1735]

14. Endotoxin Synthesis  myristoyl transferase  2  kdo independent
   Dodecanoyl-ACP (n-C12:0ACP) + Lipid IV A with laurate => Acyl carrier protein + Lipid A without kdo  (cytosol)
   Genes: PP_0063 or htrB [PP_1735]

15. 3 deoxy D manno octulosonic acid transferase
   CMP-3-deoxy-D-manno-octulosonate + Lipid IV A pseudomonas 2 3 2 3 Bis beta hydroxydeca dodecayl D glucosaminyl 1 6 beta D glucosamine 1 4 bisphosphate => CMP + H+ + KDO lipid IV A pseudomonas  (cytosol)
   Genes: waaA [PP_4928]

16. 3 deoxy D manno octulosonic acid transferase
   CMP-3-deoxy-D-manno-octulosonate + KDO lipid IV A pseudomonas => CMP + H+ + KDO 2 lipid IV A pseudomonas  (cytosol)
   Genes: waaA [PP_4928]

17. Endotoxin Synthesis  lauroyl transferase
   Dodecanoyl-ACP (n-C12:0ACP) + KDO 2 lipid IV A pseudomonas => Acyl carrier protein + KDO 2 lipid IV A kt with laurate  (cytosol)
   Genes: htrB [PP_1735] or PP_0063

18. Endotoxin Synthesis  myristoyl transferase
   Dodecanoyl-ACP (n-C12:0ACP) + KDO 2 lipid IV A kt with laurate => Acyl carrier protein + KDO 2 lipid A  (cytosol)
   Genes: PP_0063 or htrB [PP_1735]

19. Kdo 2  hexa acyl lipid A hydroxylase
   2 2-Oxoglutarate + KDO 2 lipid A + 2 O2 => 2 CO2 + KDO 2 lipid A hydroxilated + 2 Succinate  (cytosol)
   Genes: lpxOA [PP_2423] or PP_4570

20. Heptosyltransferase I  LPS core synthesis
   ADP-L-glycero-D-manno-heptose + KDO 2 lipid A hydroxilated => ADP + H+ + Heptosyl kdo2 lipidA from pseudomonas  (cytosol)
   Genes: waaC [PP_0342]

21. Heptosyltransferase II  LPS core synthesis
   ADP-L-glycero-D-manno-heptose + Heptosyl kdo2 lipidA from pseudomonas => ADP + H+ + Heptosyl heptosyl kdo2 lipidA from pseudomonas  (cytosol)
   Genes: waaF [PP_0341]

22. Galactosyltransferase  LPS core synthesis   galactosyl  1 3Hep1  heptosyl  1 3  heptosyl  1 5  kdo2 lipidA
   Heptosyl heptosyl kdo2 lipidA from pseudomonas + UDPgalactose => Galactosyl heptosyl heptosyl kdo2 lipidA + H+ + UDP  (cytosol)
   Genes: waaG [PP_0343]

23. Glucosyltransferase  LPS core synthesis   glycosyl  1  4  galactosyl  1 3Hep1  heptosyl  1 3  heptosyl  1 5  kdo2 lipidA
   Galactosyl heptosyl heptosyl kdo2 lipidA + UDPglucose => Glucosyl 1 4 galactosyl 1 3 heptosyl 1 3 heptosyl 1 5 kdo2 lipidA + H+ + UDP  (cytosol)
   Genes: PP_4943

24. LPS heptose kinase I  P putida LPS core synthesis
   ATP + Heptosyl heptosyl kdo2 lipidA from pseudomonas => ADP + H+ + Heptosyl 1 3 phospho 4 heptosyl 1 5 kdo2 lipidA  (cytosol)
   Genes: waaP [PP_0344]

25. LPS heptose kinase II  Pputida LPS core synthesis
   ATP + Heptosyl 1 3 phospho 4 heptosyl 1 5 kdo2 lipidA => ADP + H+ + Heptosyl 1 3 biphospho 2 4 heptosyl 1 5 kdo2 lipidA  (cytosol)
   Genes: PP_0346 or PP_0345

26. Phosphoethanolamine transferase  c C161
   Heptosyl 1 3 biphospho 2 4 heptosyl 1 5 kdo2 lipidA + Phosphatidylethanolamine (dihexadec-9enoyl, n-C16:1) => 1,2-Diacyl-sn-glycerol (dihexadec-9-enoyl, n-C16:1) + Heptosyl 1 3 ethanolaminephosphate 2 phospho 4 heptosyl 1 5 kdo2 lipidA  (cytosol)

27. Diacylglycerol kinase (n-C16:1)
   1,2-Diacyl-sn-glycerol (dihexadec-9-enoyl, n-C16:1) + ATP => ADP + H+ + 1,2-dihexadec-9-enoyl-sn-glycerol 3-phosphate  (cytosol)
   Genes: dgkA-I [PP_1636] or dgkA-II [PP_2973]

28. Phosphatidate phosphatase (n-C16:1)
   H2O + 1,2-dihexadec-9-enoyl-sn-glycerol 3-phosphate => 1,2-Diacyl-sn-glycerol (dihexadec-9-enoyl, n-C16:1) + Phosphate  (cytosol)

29. CDP-diacylglycerol synthetase (n-C16:1), EC 2.7.7.41
   CTP + H+ + 1,2-dihexadec-9-enoyl-sn-glycerol 3-phosphate => CDP-1,2-dihexadec-9-enoylglycerol + Diphosphate  (cytosol)
   Genes: cdsA [PP_1596]

30. Phosphatidylglycerol synthase (n-C16:1), EC 2.7.8.5
   CDP-1,2-dihexadec-9-enoylglycerol + Glycerol 3-phosphate => CMP + H+ + Phosphatidylglycerophosphate (dihexadec-9-enoyl, n-C16:1)  (cytosol)
   Genes: pgsA [PP_4097]

31. Phosphatidylglycerol phosphate phosphatase (n-C16:1), EC 3.1.3.27
   H2O + Phosphatidylglycerophosphate (dihexadec-9-enoyl, n-C16:1) => Phosphatidylglycerol (dihexadec-9-enoyl, n-C16:1) + Phosphate  (cytosol)
   Genes: pgpA [PP_0520]

32. Cyclopropane fatty acid synthase (Phosphatidylglycerol, n-C16:0), EC 2.1.1.79
   2 S-Adenosyl-L-methionine + Phosphatidylglycerol (dihexadec-9-enoyl, n-C16:1) => 2 S-Adenosyl-L-homocysteine + Cyclopropane phosphatidylglycerol (dihexadec-9,10-cyclo-anoyl, n-C16:0 cyclo) + 2 H+  (cytosol)
   Genes: cfa [PP_2734] or PP_5365

33. Cytosine 5 methyltransferase, EC 2.1.1.37
   S-Adenosyl-L-methionine + Cytosine <=> 5-Methylcytosine + S-Adenosyl-L-homocysteine + H+  (cytosol)
   Genes: PP_3989

34. Phosphatidylserine syntase (n-C16:1), EC 2.7.8.8
   CDP-1,2-dihexadec-9-enoylglycerol + L-Serine => CMP + H+ + Phosphatidylserine (dihexadec-9-enoyl, n-C16:1)  (cytosol)
   Genes: PP_4677 or pssA [PP_3664]

35. Phosphatidylserine decarboxylase (n-C16:1), EC 4.1.1.65
   H+ + Phosphatidylserine (dihexadec-9-enoyl, n-C16:1) => CO2 + Phosphatidylethanolamine (dihexadec-9enoyl, n-C16:1)  (cytosol)
   Genes: psd [PP_4908]

36. Cyclopropane fatty acid synthase (Phosphatidylethanolamine, n-C16:0), EC 2.1.1.79
   2 S-Adenosyl-L-methionine + Phosphatidylethanolamine (dihexadec-9enoyl, n-C16:1) => 2 S-Adenosyl-L-homocysteine + Cyclopropane phosphatidylethanolamine (dihexadec-9,10-cyclo-anoyl, n-C16:0 cyclo) + 2 H+  (cytosol)
   Genes: cfa [PP_2734] or PP_5365

37. LPS heptose kinase III  Pputida LPS core synthesis
   ATP + Heptosyl 1 3 ethanolaminephosphate 2 phospho 4 heptosyl 1 5 kdo2 lipidA => ADP + H+ + Phospho 6 heptosyl 1 3 ethanolaminephosphate 2 phospho 4 heptosyl 1 5 kdo2 lipidA  (cytosol)
   Genes: PP_0345 or PP_0346

38. LPS heptose carbamoyltransferase  LPS core P putida synthesis
   Carbamoyl phosphate + Phospho 6 heptosyl 1 3 ethanolaminephosphate 2 phospho 4 heptosyl 1 5 kdo2 lipidA => H+ + Carbamyl 7 phospho 6 heptosyl 1 3 ethanolaminephosphate 2 phospho 4 heptosyl 1 5 kdo2 lipidA + Phosphate  (cytosol)
   Genes: PP_4944

39. Galactosyltransferase  LPS core synthesis   galactosyl  1 3Hep1  heptosyl  1 3  heptosyl  1 5  kdo2 lipidA
   Carbamyl 7 phospho 6 heptosyl 1 3 ethanolaminephosphate 2 phospho 4 heptosyl 1 5 kdo2 lipidA + UDPgalactose => Galactosyl 1 3 LPS inner core kt + H+ + UDP  (cytosol)
   Genes: waaG [PP_0343]

40. Glucosyltransferase  LPS core synthesis   glycosyl  1  4  galactosyl  1 3Hep1  heptosyl  1 3  heptosyl  1 5  kdo2 lipidA
   Galactosyl 1 3 LPS inner core kt + UDPglucose => Glucosyl 1 4 galactosyl 1 3 LPS iner core kt + H+ + UDP  (cytosol)
   Genes: PP_4943

41. LPS alanyltransferase  LPS core Pputida synthesis
   L-Alanyl-tRNA(Ala) + Glucosyl 1 4 galactosyl 1 3 LPS iner core kt => Glucosyl 1 4 alanyl 2 galactosyl 1 3Hep1 heptosyl 1 3 heptosyl 1 5 kdo2 lipidA + TRNA(Ala)  (cytosol)

42. Glycosyltransferase III  LPS core synthesis   glucosyl  1  3 glucosyl  1  4  alanyl   2  galactosyl  1 3Hep1  heptosyl  1 3  heptosyl  1 5  kdo2 lipidA
   Glucosyl 1 4 alanyl 2 galactosyl 1 3Hep1 heptosyl 1 3 heptosyl 1 5 kdo2 lipidA + UDPglucose => Glucosyl 1 3 glucosyl 1 4 alanyl 2 galactosyl 1 3Hep1 heptosyl 1 3 heptosyl 1 5 kdo2 lipidA + H+ + UDP  (cytosol)

43. Glycosyltransferase IV  LPS core synthesis   glucosyl  1  6  glucosyl  1  3 glucosyl  1  4  alanyl   2  galactosyl  1 3Hep1  heptosyl  1 3  heptosyl  1 5  kdo2 lipidA
   Glucosyl 1 3 glucosyl 1 4 alanyl 2 galactosyl 1 3Hep1 heptosyl 1 3 heptosyl 1 5 kdo2 lipidA + UDPglucose => H+ + Lipopolysaccharide core Pputida + UDP  (cytosol)

44. Alanyl-tRNA synthetase, EC 6.1.1.7
   L-Alanine + ATP + TRNA(Ala) => L-Alanyl-tRNA(Ala) + AMP + Diphosphate  (cytosol)
   Genes: alaS [PP_4474]

45. Phosphoethanolamine transferase  c C181
   Heptosyl 1 3 biphospho 2 4 heptosyl 1 5 kdo2 lipidA + Phosphatidylethanolamine (dioctadec-11-enoyl, n-C18:1) => 1,2-Diacyl-sn-glycerol (dioctadec-11-enoyl, n-C18:1) + Heptosyl 1 3 ethanolaminephosphate 2 phospho 4 heptosyl 1 5 kdo2 lipidA  (cytosol)

46. Diacylglycerol kinase (n-C18:1)
   1,2-Diacyl-sn-glycerol (dioctadec-11-enoyl, n-C18:1) + ATP => ADP + H+ + 1,2-dioctadec-11-enoyl-sn-glycerol 3-phosphate  (cytosol)
   Genes: dgkA-I [PP_1636] or dgkA-II [PP_2973]

47. Phosphatidate phosphatase (n-C18:1)
   H2O + 1,2-dioctadec-11-enoyl-sn-glycerol 3-phosphate => 1,2-Diacyl-sn-glycerol (dioctadec-11-enoyl, n-C18:1) + Phosphate  (cytosol)

48. CDP-diacylglycerol synthetase (n-C18:1), EC 2.7.7.41
   CTP + H+ + 1,2-dioctadec-11-enoyl-sn-glycerol 3-phosphate => CDP-1,2-dioctadec-11-enoylglycerol + Diphosphate  (cytosol)
   Genes: cdsA [PP_1596]

49. Phosphatidylglycerol synthase (n-C18:1), EC 2.7.8.5
   CDP-1,2-dioctadec-11-enoylglycerol + Glycerol 3-phosphate => CMP + H+ + Phosphatidylglycerophosphate (dioctadec-11-enoyl, n-C18:1)  (cytosol)
   Genes: pgsA [PP_4097]

50. Phosphatidylglycerol phosphate phosphatase (n-C18:1), EC 3.1.3.27
   H2O + Phosphatidylglycerophosphate (dioctadec-11-enoyl, n-C18:1) => Phosphatidylglycerol (dioctadec-11-enoyl, n-C18:1) + Phosphate  (cytosol)
   Genes: pgpA [PP_0520]

51. Cyclopropane fatty acid synthase (Phosphatidylglycerol, n-C18:0), EC 2.1.1.79
   2 S-Adenosyl-L-methionine + Phosphatidylglycerol (dioctadec-11-enoyl, n-C18:1) => 2 S-Adenosyl-L-homocysteine + Cyclopropane phosphatidylglycerol (dioctadec-11,12-cyclo-anoyl, n-C18:0 cyclo) + 2 H+  (cytosol)
   Genes: cfa [PP_2734]

52. Phosphatidylserine syntase (n-C18:1), EC 2.7.8.8
   CDP-1,2-dioctadec-11-enoylglycerol + L-Serine => CMP + H+ + Phosphatidylserine (dioctadec-11-enoyl, n-C18:1)  (cytosol)
   Genes: PP_4677 or pssA [PP_3664]

53. Phosphatidylserine decarboxylase (n-C18:1), EC 4.1.1.65
   H+ + Phosphatidylserine (dioctadec-11-enoyl, n-C18:1) => CO2 + Phosphatidylethanolamine (dioctadec-11-enoyl, n-C18:1)  (cytosol)
   Genes: psd [PP_4908]

54. Cyclopropane fatty acid synthase (Phosphatidylethanolamine, n-C18:0), EC 2.1.1.79
   2 S-Adenosyl-L-methionine + Phosphatidylethanolamine (dioctadec-11-enoyl, n-C18:1) => 2 S-Adenosyl-L-homocysteine + Cyclopropane phosphatidylethanolamine (dioctadec-11,12-cyclo-anoyl, n-C18:0 cyclo) + 2 H+  (cytosol)
   Genes: cfa [PP_2734]

55. Propanoyl-CoA: succinate CoA-transferase, EC 2.8.3.1
   Propanoyl-CoA + Succinate => Propionate (n-C3:0) + Succinyl-CoA  (cytosol)
   Genes: scpC [PP_0154]

56. Acetyl-CoA synthase (propionate), EC 6.2.1.17
   ATP + CoA + Propionate (n-C3:0) => AMP + Propanoyl-CoA + Diphosphate  (cytosol)
   Genes: prpE [PP_2351]

57. 3 oxoacid CoA transferase  Succinyl CoA dehydrocarnitine
   3 dehydrocarnitine + Succinyl-CoA => 3 dehydrocarnitine coenzyme A + Succinate  (cytosol)
   Genes: atoA [PP_3122] and atoB [PP_3123]

58. Glycine betaine CoA C acetyltransferase
   CoA + 3 dehydrocarnitine coenzyme A <=> Acetyl-CoA + Glycine betaine coenzyme A  (cytosol)
   Genes: fadA [PP_2051] or yqeF [PP_4636] or PP_0303

59. Glucosamine-1-phosphate N-acetyltransferase, EC 2.3.1.4, 2.3.1.157
   Acetyl-CoA + D-Glucosamine 1-phosphate => N-Acetyl-D-glucosamine 1-phosphate + CoA + H+  (cytosol)
   Genes: glmU [PP_5411]

60. UDP-N-acetylglucosamine diphosphorylase, EC 2.7.7.23
   N-Acetyl-D-glucosamine 1-phosphate + H+ + UTP => Diphosphate + UDP-N-acetyl-D-glucosamine  (cytosol)
   Genes: glmU [PP_5411]

61. UDP D GlcNAc 4 6 dehydratase
   UDP-N-acetyl-D-glucosamine => H2O + UDP 2 acetamido 2 6 dideoxy D xylo 4 hexulose  (cytosol)
   Genes: wbpM [PP_1805]

62. UDP 2 acetamido 2 6 dideoxy D xylo 4 hexulose
   H+ + NADH + UDP 2 acetamido 2 6 dideoxy D xylo 4 hexulose => NAD+ + UDP 2 acetamido 2 deoxy D quinovose  (cytosol)
   Genes: wbpV [PP_1803]

63. UDP 2 acetamido 2 deoxy D quinovoseundecaprenylphosphate transferase
   Undecaprenyl phosphate + UDP 2 acetamido 2 deoxy D quinovose => UMP + Undecaprenyl diphospho 2 acetamido 2 deoxy D quinovose  (cytosol)
   Genes: wbpL [PP_1804]

64. UDP 2 acetamido 2 6 dideoxy D xylo 4 hexulose
   H+ + NADPH + UDP 2 acetamido 2 6 dideoxy D xylo 4 hexulose => NADP+ + UDP 2 acetamido 2 deoxy D quinovose  (cytosol)
   Genes: wbpV [PP_1803]

65. UDP-N-acetylglucosamine:undecaprenylphosphate N-acetylglucosamine -1-phosphate transferase
   UDP-N-acetyl-D-glucosamine + Undecaprenyl phosphate => UMP + Undecaprenyl diphospho N-acetyl-glucosamine  (cytosol)
   Genes: wbpL [PP_1804]

66. Alpha D rhamnosyltransferase  WbpZ  Pseudomonas specific
   GDP D rhamnose + Undecaprenyl diphospho N-acetyl-glucosamine => GMP + Rhamnosyl alpha 1 3 N acetyl glucosamine undecaprenyl diphosphate  (cytosol)
   Genes: wbpZ [PP_1802]

67. Alpha D rhamnosyltransferase  WbpY  Pseudomonas specific
   2 GDP D rhamnose + Rhamnosyl alpha 1 3 N acetyl glucosamine undecaprenyl diphosphate => 3n Rhamnosyl alfa 1 3 N acetyl glucosamine undecaprenyl diphosphate + 2 GMP  (cytosol)
   Genes: wbpY [PP_1801]

68. Pyruvate dehydrogenase (dihydrolipoamide) reversible, EC 2.3.1.168, 2.3.1.12
   S-Acetyldihydrolipoamide + CoA <=> Acetyl-CoA + Dihydrolipoamide  (cytosol)
   Genes: aceF [PP_0338]

69. L-amino acid N-acyltransferase
   Acetyl-CoA + L-Methionine <=> N-Acetylmethionine + CoA + H+  (cytosol)
   Genes: mnaT [PP_4846]

70. L Aminoacid acyltransferase
   Acetyl-CoA + Methionine sulfoximine => N Acetylmethionine sulfoximine + CoA + H+  (cytosol)
   Genes: mnaT [PP_4846]

71. L Phosphinothricin N acyltransferase
   Acetyl-CoA + L Phosphinothricin => N Acetylphosphinothricin + CoA + H+  (cytosol)
   Genes: PP_1924

72. Pyruvate dehydrogenase (dihydrolipoamide dehydrogenase) reversible, EC 1.8.1.4
   Dihydrolipoamide + NAD+ <=> H+ + Lipoamide + NADH  (cytosol)
   Genes: lpd [PP_5366] or lpdG [PP_4187]

73. 2 Oxoadipatelipoamde 2 oxidoreductase decarboxylating and acceptor succinylating, EC 1.2.4.2
   2 Oxoadipate + H+ + Lipoamide => S-Glutaryldihydrolipoamide + CO2  (cytosol)
   Genes: sucB [PP_4188]

74. Glutaryl CoAdihydrolipoamide S succinyltransferase, EC 2.3.1.61
   S-Glutaryldihydrolipoamide + CoA => Dihydrolipoamide + Glutaryl-CoA mitochondria  (cytosol)
   Genes: sucA [PP_4189]

75. Oxoglutarate dehydrogenase (dihydrolipoamide S-succinyltransferase), EC 2.3.1.61
   CoA + S Succinyldihydrolipoamide <=> Dihydrolipoamide + Succinyl-CoA  (cytosol)
   Genes: sucB [PP_4188]

76. Pyruvate dehydrogenase (lipoamide), EC 1.2.4.1
   H+ + Lipoamide + Pyruvate => S-Acetyldihydrolipoamide + CO2  (cytosol)
   Genes: aceE [PP_0339]

77. Oxoglutarate dehydrogenase (lipoamide), EC 1.2.4.2
   2-Oxoglutarate + H+ + Lipoamide <=> CO2 + S Succinyldihydrolipoamide  (cytosol)
   Genes: sucA [PP_4189]

78. Oxoglutarate dehydrogenase (dihydrolipoamide S-succinyltransferase), EC 2.3.1.61
   CoA + S Succinyldihydrolipoamide => Dihydrolipoamide + Succinyl-CoA  (cytosol)
   Genes: sucB [PP_4188]

79. Glycine betaine CoA thioesterase
   Glycine betaine coenzyme A + H2O => CoA + Glycine betaine + H+  (cytosol)
   Genes: PP_0301

80. Glycine betaine demethylase
   Glycine betaine + H2O + O2 => N,N-Dimethylglycine + Formaldehyde + Hydrogen peroxide  (cytosol)
   Genes: dgcA [PP_0310] and dgcB [PP_0311]

81. Dimethylglycine dehydrogenase
   N,N-Dimethylglycine + H2O + NAD+ <=> Formaldehyde + H+ + NADH + Sarcosine  (cytosol)
   Genes: gbcA [PP_0315] and gbcB [PP_0316]

82. Formaldehyde dismutase
   2 Formaldehyde + H2O <=> Formate + H+ + Methanol  (cytosol)
   Genes: fdhA [PP_0328]

83. GAR transformylase-T, EC 2.1.2.-
   ATP + Formate + N1-(5-Phospho-D-ribosyl)glycinamide => ADP + N2-Formyl-N1-(5-phospho-D-ribosyl)glycinamide + H+ + Phosphate  (cytosol)
   Genes: purT [PP_1457]

84. Phosphoribosylformylglycinamidine synthase, EC 6.3.5.3
   ATP + N2-Formyl-N1-(5-phospho-D-ribosyl)glycinamide + L-Glutamine + H2O => ADP + 2-(Formamido)-N1-(5-phospho-D-ribosyl)acetamidine + L-Glutamate + H+ + Phosphate  (cytosol)
   Genes: purL [PP_1037]

85. Phosphoribosylaminoimidazole synthase, EC 6.3.3.1
   ATP + 2-(Formamido)-N1-(5-phospho-D-ribosyl)acetamidine => ADP + 5-amino-1-(5-phospho-D-ribosyl)imidazole + 2 H+ + Phosphate  (cytosol)
   Genes: purM [PP_1665]

86. 4-amino-2-methyl-5-phosphomethylpyrimidine synthetase
   5-amino-1-(5-phospho-D-ribosyl)imidazole + H2O + NAD+ => 4-Amino-2-methyl-5-phosphomethylpyrimidine + 2 Formate + 3 H+ + NADH  (cytosol)
   Genes: thiC [PP_4922]

87. Phosphomethylpyrimidine kinase, EC 2.7.4.7
   4-Amino-2-methyl-5-phosphomethylpyrimidine + ATP => 2-Methyl-4-amino-5-hydroxymethylpyrimidine diphosphate + ADP  (cytosol)
   Genes: thiD [PP_4782]

88. Phosphoribosylaminoimidazole carboxylase, EC 6.3.4.18
   5-amino-1-(5-phospho-D-ribosyl)imidazole + ATP + Bicarbonate => 5-phosphoribosyl-5-carboxyaminoimidazole + ADP + H+ + Phosphate  (cytosol)
   Genes: purK [PP_5335]

89. Gamma glutamyl cadaverine synthase
   1,5-Diaminopentane + ATP + L-Glutamate => ADP + Gamma glutamyl cadaverine synthase + H+ + Phosphate  (cytosol)
   Genes: PP_3148 or spuI [PP_5184] or PP_4399 or puuA-I [PP_2178] or puuA-II [PP_5299] or spuB [PP_5183] or PP_4547

90. Gamma glutamyl cadaverine oxidase
   Gamma glutamyl cadaverine synthase + H2O + O2 => Gamma glutamyl delta Aminopentanal + Hydrogen peroxide + Ammonium  (cytosol)
   Genes: puuB [PP_2448] or PP_4548 or PP_3146 or PP_5273 or PP_4020

91. Gamma glutamyl delta aminovalerate dehydrogenase
   Gamma glutamyl delta Aminopentanal + H2O + NAD+ <=> Gamma glutamyl gamma delta Aminovalerate acid + 2 H+ + NADH  (cytosol)
   Genes: kauB [PP_5278]

92. Gamma glutamyl delta amino valeric acid hydrolase
   Gamma glutamyl gamma delta Aminovalerate acid + H2O => 5-Aminopentanoate + L-Glutamate  (cytosol)
   Genes: PP_3598 or PP_5298 or spuA [PP_2179] or PP_1842

93. Gamma glutamyl diaminopropane synthase
   1 3 Diaminopropane + ATP + L-Glutamate => ADP + Gamma glutamyl diaminopropane + H+ + Phosphate  (cytosol)
   Genes: PP_4547 or PP_3148 or spuI [PP_5184] or spuB [PP_5183] or puuA-II [PP_5299] or puuA-I [PP_2178] or PP_4399

94. Gamma glutamyl diaminopropane oxidase
   Gamma glutamyl diaminopropane + H2O + O2 => Gamma glutamyl beta Aminopropion aldehyde + Hydrogen peroxide + Ammonium  (cytosol)
   Genes: PP_4548

95. Gamma glutamyl beta aminopropionate dehydrogenase
   Gamma glutamyl beta Aminopropion aldehyde + H2O + NAD+ <=> Gamma glutamyl gamma beta Aminopropionate + 2 H+ + NADH  (cytosol)
   Genes: kauB [PP_5278]

96. Gamma glutamyl beta aminopropionic acid hydrolase
   Gamma glutamyl gamma beta Aminopropionate + H2O => Beta-Alanine + L-Glutamate  (cytosol)
   Genes: PP_3598 or spuA [PP_2179] or PP_1842 or PP_5298

97. Gamma glutamyl putrescine synthase, EC 6.3.1.11
   ATP + L-Glutamate + Putrescine => ADP + Gamma-glutamyl-putrescine + H+ + Phosphate  (cytosol)
   Genes: PP_3148 or PP_4399 or PP_4547 or spuB [PP_5183] or spuI [PP_5184] or puuA-II [PP_5299] or puuA-I [PP_2178]

98. Gamma glutamyl putrescine oxidase
   Gamma-glutamyl-putrescine + H2O + O2 => Gamma-glutamyl-gamma-butyraldehyde + Hydrogen peroxide + Ammonium  (cytosol)
   Genes: puuB [PP_2448] or PP_3146 or PP_4548 or PP_4020 or PP_5273

99. Gamma glutamyl gamma aminobutyric acid dehydrogenase
   Gamma-glutamyl-gamma-butyraldehyde + H2O + NAD+ <=> Gamma-glutamyl-gamma aminobutyric acid + 2 H+ + NADH  (cytosol)
   Genes: kauB [PP_5278]

100. Gamma glutamyl spermidine synthase
   ATP + L-Glutamate + Spermidine => ADP + Gamma glutamyl spermidine + H+ + Phosphate  (cytosol)
   Genes: PP_3148

101. Gamma glutamyl spermidine oxidase
   Gamma glutamyl spermidine + H2O + O2 => 1 3 Diaminopropane + Gamma-glutamyl-gamma-butyraldehyde + Hydrogen peroxide  (cytosol)
   Genes: PP_3146 or PP_4020 or PP_4548 or puuB [PP_2448] or PP_5273

102. Prephenate transaminase
   L-Glutamate + H+ + Prephenate <=> L-Arogenate + 2-Oxoglutarate  (cytosol)
   Genes: amaC [PP_3590] or tyrB [PP_1972]

103. L Aspartate 3 hydroxylase
   2-Oxoglutarate + L-Aspartate + O2 => Erythro 3 HydroxyL aspartate + CO2 + Succinate  (cytosol)
   Genes: PP_4222

104. Ferribactin synthase  P putida specific
   L-2,4-Diaminobutanoate + Erythro 3 HydroxyL aspartate + L-Aspartate + Glycine + N5 hydroxyL ornithine + Ornithine + L-Serine => Ferribactin Pputida KT2440 specific + 6 H2O  (cytosol)
   Genes: pvdD [PP_4219] and pvdL [PP_4243] and pvdI [PP_4221] and pvdJ [PP_4220]

105. Succinate dehydrogenase (irreversible)
   Ubiquinone-8 + Succinate => Fumarate + Ubiquinol-8  (cytosol)
   Genes: sdhB [PP_4190] and sdhA [PP_4191] and sdhD [PP_4192] and sdhC [PP_4193]

106. L-aspartate oxidase, EC 1.5.99
   L-Aspartate + Fumarate => H+ + Iminoaspartate + Succinate  (cytosol)
   Genes: nadB [PP_1426]

107. D Lysine2 oxoglutarate aminotransferase
   2-Oxoglutarate + D-Lysine <=> 6-Amino-2-oxohexanoate + D-Glutamate  (cytosol)
   Genes: amaC [PP_3590]

108. D Lysinepyruvate aminotransferase
   D-Lysine + Pyruvate <=> 6-Amino-2-oxohexanoate + D-Alanine  (cytosol)
   Genes: amaC [PP_3590]

109. D-Amino acid dehydrogenase, EC 1.4.99.1
   D-Alanine + FAD + H2O => FADH2 + Ammonium + Pyruvate  (cytosol)
   Genes: dadA-I [PP_4434] or dadA-II [PP_5270]

110. L 3 aminoisobutyrate transaminase
   L-Alanine + (S)-Methylmalonate semialdehyde <=> L-3-Amino-isobutanoate + Pyruvate  (cytosol)
   Genes: PP_0596

111. Dihydrodipicolinate synthase
   L-Aspartate 4-semialdehyde + Pyruvate => 2,3-Dihydrodipicolinate + 2 H2O + H+  (cytosol)
   Genes: dapA-I [PP_1237]

112. Dihydrodipicolinate reductase (NADPH), EC 1.3.1.26
   2,3-Dihydrodipicolinate + H+ + NADPH => NADP+ + 2,3,4,5-Tetrahydrodipicolinate  (cytosol)
   Genes: dapB [PP_4725]

113. Pyruvate dehydrogenase, EC 1.8.1.4, 1.2.1.51, 1.2.4.1, 2.3.1.12
   CoA + NAD+ + Pyruvate => Acetyl-CoA + CO2 + NADH  (cytosol)
   Genes: (aceE [PP_0339] and aceF [PP_0338] and lpdG [PP_4187]) or (aceE [PP_0339] and aceF [PP_0338] and lpd [PP_5366])

114. Putrescine Transaminase  pyruvate
   Putrescine + Pyruvate => 4-Aminobutanal + L-Alanine  (cytosol)
   Genes: spuC-II [PP_5182] or spuC-I [PP_2180]

115. 2 aminoethylphosphonate pyruvate transaminase
   2-Aminoethylphosphonate + Pyruvate <=> L-Alanine + Phosphonoacetaldehyde  (cytosol)
   Genes: phnW [PP_2209]

116. Phosphonoaldehyde dehydrogenase   NADH
   NADH + O2 + Phosphonoacetaldehyde <=> H2O + NAD+ + Phosphonoacetate  (cytosol)

117. Phosphonoacetate hydrolase
   H2O + Phosphonoacetate => Acetate + Phosphate  (cytosol)
   Genes: yjdM [PP_0686]

118. Phosphonoacetaldehyde hydrolase
   H2O + Phosphonoacetaldehyde => Acetaldehyde + Phosphate  (cytosol)
   Genes: phnX [PP_2208]

119. L-allo-Threonine Aldolase
   L-Allo-threonine <=> Acetaldehyde + Glycine  (cytosol)
   Genes: ltaE [PP_0321]

120. Glutarate hydroxylase
   2-Oxoglutarate + Glutarate + O2 => (S)-2-Hydroxyglutarate + CO2 + Succinate  (cytosol)
   Genes: csiD [PP_2909]

121. S-2-hydroxyglutarate oxidase
   (S)-2-Hydroxyglutarate + O2 => 2-Oxoglutarate + Hydrogen peroxide  (cytosol)
   Genes: lhgO [PP_2910]

122. 2-Oxogluterate dehydrogenase, EC 1.2.1.52, 2.3.1.61, 1.8.1.4, 1.2.4.2
   2-Oxoglutarate + CoA + NAD+ => CO2 + NADH + Succinyl-CoA  (cytosol)
   Genes: sucA [PP_4189] and sucB [PP_4188] and lpdG [PP_4187]

123. DABA aminotransferase
   L-2,4-Diaminobutanoate + 2-Oxoglutarate + H+ <=> L-Aspartate 4-semialdehyde + L-Glutamate  (cytosol)
   Genes: PP_2800 or pvdH [PP_4223] or PP_4421

124. L aspartate semialdehyde dehydrogenase  NADP
   L-Aspartate 4-semialdehyde + H2O + NADP+ => L-Aspartate + 2 H+ + NADPH  (cytosol)
   Genes: gabD-II [PP_4422]

125. L-aspartate oxidase
   L-Aspartate + Ubiquinone-8 => H+ + Iminoaspartate + Ubiquinol-8  (cytosol)
   Genes: nadB [PP_1426]

126. Cadaverine aminotranferase
   1,5-Diaminopentane + 2-Oxoglutarate => L-Glutamate + H2O + H+ + Piperideine  (cytosol)

127. Piperideine dehydrogenase, EC 1.5.1
   2 H2O + NAD+ + Piperideine => 5-Aminopentanoate + H+ + NADH  (cytosol)

128. Ketoglutarate semialdehyde dehydrogenase
   2 5 Dioxopentanoate + H2O + NADP+ <=> 2-Oxoglutarate + 2 H+ + NADPH  (cytosol)
   Genes: PP_3602 or PP_1256

129. Sarcosine oxidase  tetrahydrofolate dependent
   O2 + Sarcosine + 5,6,7,8-Tetrahydrofolate => Glycine + Hydrogen peroxide + 5,10-Methylenetetrahydrofolate  (cytosol)
   Genes: soxB [PP_0323] and soxD [PP_0324] and soxA [PP_0325] and soxG [PP_0326]

130. UDP sugar hydrolase pseudomonas specific
   H2O + UDP 2 3 3 hydroxydode decanoyl glucosamine => 2 H+ + 2 3 3 hydroxydode decanoyl beta D glucosaminyl 1 phosphate + UMP  (cytosol)
   Genes: lpxH [PP_2902]

131. Poly  3 hydroxyalkanoate  polymerase
   Pre existent Polyhydroxyalkanoate granule + (R)-Hydroxyoctanoyl-CoA => C80 Medium chain length aliphatic Polyhydroxyalkanoate + CoA  (cytosol)
   Genes: phaA [PP_5003] or phaC-II [PP_5005]

132. Poly 3 hydroxyalkanoate depolymerase  C80
   C80 Medium chain length aliphatic Polyhydroxyalkanoate + H2O => Pre existent Polyhydroxyalkanoate granule + 3 hydroxyoctanoic acid + H+  (cytosol)
   Genes: phaB [PP_5004]

133. Poly  3 hydroxyalkanoate  polymerase
   Pre existent Polyhydroxyalkanoate granule + (R)-Hydroxydecanoyl-CoA => C100 Medium chain length aliphatic Polyhydroxyalkanote + CoA  (cytosol)
   Genes: phaA [PP_5003] or phaC-II [PP_5005]

134. Poly 3 hydroxyalkanoate depolymerase  C100
   C100 Medium chain length aliphatic Polyhydroxyalkanote + H2O => Pre existent Polyhydroxyalkanoate granule + 3 hydroxydecanoic acid + H+  (cytosol)
   Genes: phaB [PP_5004]

135. Poly  3 hydroxyalkanoate  polymerase
   Pre existent Polyhydroxyalkanoate granule + 3 Hydroxy 4Z decenoyl CoA => C101 Medium chain length aliphatic Polyhydroxyalkanote + CoA  (cytosol)
   Genes: phaA [PP_5003] or phaC-II [PP_5005]

136. Poly 3 hydroxyalkanoate depolymerase  C101
   C101 Medium chain length aliphatic Polyhydroxyalkanote + H2O => Pre existent Polyhydroxyalkanoate granule + 3 Hydroxy 4Z decenic acid + H+  (cytosol)
   Genes: phaB [PP_5004]

137. Poly  3 hydroxyalkanoate  polymerase
   Pre existent Polyhydroxyalkanoate granule + (R)-3-Hydroxydodecanoyl-CoA => C120 Medium chain length Polyhydroxyalkanoate + CoA  (cytosol)
   Genes: phaA [PP_5003]

138. Poly 3 hydroxyalkanoate depolymerase  C120
   C120 Medium chain length Polyhydroxyalkanoate + H2O => Pre existent Polyhydroxyalkanoate granule + 3 Hydroxydodecanoic acid + H+  (cytosol)
   Genes: phaB [PP_5004]

139. Poly  3 hydroxyalkanoate  polymerase
   Pre existent Polyhydroxyalkanoate granule + (R)-Hydroxydodecanoyl-5-en-CoA => C121 Medium chain length Polylydroxyalkanoate + CoA  (cytosol)
   Genes: phaA [PP_5003]

140. Poly 3 hydroxyalkanoate depolymerase  C121
   C121 Medium chain length Polylydroxyalkanoate + H2O => Pre existent Polyhydroxyalkanoate granule + 3 Hydroxydodecanoic 5 en acid + H+  (cytosol)
   Genes: phaB [PP_5004]

141. Poly  3 hydroxyalkanoate  polymerase
   Pre existent Polyhydroxyalkanoate granule + 3 hydroxy 6Z dodedecenyl CoA => C121d5 Medium chain length Polyhydroxyalkanoate + CoA  (cytosol)
   Genes: phaA [PP_5003]

142. Poly 3 hydroxyalkanoate depolymerase  C121d6
   C121d5 Medium chain length Polyhydroxyalkanoate + H2O => Pre existent Polyhydroxyalkanoate granule + 3 Hydroxydodecanoic 6 en acid + H+  (cytosol)
   Genes: phaB [PP_5004]